AICDA (Homo sapiens): relations recorded in HumanCyc
These relations were computed from reaction records, so a cited paper may support only one of the underlying steps.

AICDA catalyses a step that precedes the step catalysed by CPS1 [PMID 6249820, 7248316, 11727199]; GLUL [PMID 8551033, 9359847, 11727199]; GMPR [PMID 11727199]; GMPR2 [PMID 11727199]; GNPDA1 [PMID 11727199]; GNPDA2 [PMID 11727199].
AICDA controls production of ammonium [PMID 11727199].